Text mining of the figure suggests these Homo sapiens genes: ETS2, HES1, SLC38A2, DDIT4, SMAD2, SMAD3, VEGFA, ID3, MTOR, SP1, DKK1, MAP2, MAP2K1, TGIF1, TNF, HSPB6, CHEK1

Caption: The most significantly relevant pathways and highly linked molecules (identified molecules from 17 preclinical studies which to explore the potential mechanisms of TLs for pancreatic cancer) relevant to the merged bionetwork. In the network, molecules are represented as nodes, and the biological relationship between two nodes is represented as a line. Red nodes and green nodes represent up- and down-regulated molecules, respectively. Yellow symbols represent three signaling pathways related to the merged bionetwork. One pathway on the right side of the bionetwork “Pancreatic Adenocarcinoma Signaling” indicates the highly linked molecules and pancreatic cancer signaling pathways. Solid lines between molecules show a direct physical relationship between molecules, whereas dash lines show indirect functional relationships.
Paper: Effect of the Natural Product Triptolide on Pancreatic Cancer: A Systematic Review of Preclinical Studies. Chi Zhang, et al. Front Pharmacol. 2017;8:490. PMC5574901, F2
Pathway figure: Most significantly relevant pathways and highly linked molecules (identified molecules from 17 preclinical studies which to explore the potential mechanisms of TLs for pancreatic cancer) relevant to the merged bionetwork
